NHLH2-PDE4A complex
Homo sapiens, CORUM

Phosphodiesterases 4 (PDE4) act as proinflammatory enzymes via degradation of cAMP, whereas PDE4 inhibitors like apremilast play an anti-inflammatory role in vitro and in vivo. PDE4A was found to interact with NHLH2 (PMID: 26806620).

Functions: regulation of cAMP-mediated signaling
Disease: Premilast has been approved for the treatment of psoriasis and psoriatic arthritis (PMID: 26806620).
Drugs: PDE inhibitors enhance cAMP and cGMP signaling by preventing the degradation of these nucleotides. They were demonstrated to inhibit inflammatory cytokine, mediator release from inflammatory cells, and neutrophil chemotaxis or migratory activity. They also promotes apoptosis of these cells. Roflumilast has been shown to improve ciliary function in the bronchial epithelium. Formoterol significantly increased the inhibitory effect of roflumilast on the LPS induced release of the cytokines from human lung tissue (PMID: 28523172). Crisaborole leads to increased cAMP-dependent activation of PKA and inhibits downstream NFAT and NF-kappaB signaling pathways, thereby attenuating skin inflammation (PMID: 33763335).
Cell line: HCT116 cells
Purification: far western blotting; mass spectrometry studies of complexes; flag tag
Reference: PMID 33961781

Subunits (2):
- NHLH2 (nescient helix-loop-helix 2): Helix-loop-helix protein 2
- PDE4A (phosphodiesterase 4A): 3',5'-cyclic-AMP phosphodiesterase 4A
